Reaction: NADH + H(+) + androsta-1,4-diene-3,17-dione + O2 = 9alpha-hydroxyandrosta-1,4-diene-3,17-dione + NAD(+) + H2O
Mass and charge balanced.
Compounds:
- NADH (MNXM10; chebi:57945), C21H27N7O14P2, charge -2, SMILES NC(=O)C1=CN([C@@H]2O[C@H](COP(=O)([O-])OP(=O)([O-])OC[C@H]3O[C@@H](N4C=NC5=C4N=CN=C5N)[C@H](O)[C@@H]3O)[C@@H](O)[C@H]2O)C=CC1
- H(+) (MNXM1; mnx:PROTON), H, charge 1, SMILES [H+]
- androsta-1,4-diene-3,17-dione (MNXM3538; chebi:40799), C19H24O2, charge 0, SMILES C[C@]12C=CC(=O)C=C1CC[C@@H]1[C@@H]2CC[C@]2(C)C(=O)CC[C@@H]12
- O2 (MNXM735438; chebi:15379), O2, charge 0, SMILES O=O
- 9alpha-hydroxyandrosta-1,4-diene-3,17-dione (MNXM3890; chebi:63641), C19H24O3, charge 0, SMILES C[C@]12C=CC(=O)C=C1CC[C@H]1[C@@H]3CCC(=O)[C@@]3(C)CC[C@@]12O
- NAD(+) (MNXM8; chebi:57540), C21H26N7O14P2, charge -1, SMILES NC(=O)C1=CC=C[N+]([C@@H]2O[C@H](COP(=O)([O-])OP(=O)([O-])OC[C@H]3O[C@@H](N4C=NC5=C4N=CN=C5N)[C@H](O)[C@@H]3O)[C@@H](O)[C@H]2O)=C1
- H2O (WATER; mnx:WATER), H2O, charge 0, SMILES [H]O[H]

The same reaction in each source database:
- ModelSEED: NADH + O2 + H+ + Androsta-1,4-diene-3,17-dione = H2O + NAD + 9alpha-Hydroxyandrosta-1,4-diene-3,17-dione

Names: androsta-1,4-diene-3,17-dione,NADH:oxygen oxidoreductase (9alpha-hydroxylating); 3-ketosteroid 9alpha-monooxygenase; R09860
EC numbers: 1.14.13.142 (Transferred entry: 1.14.15.30)
Source identifiers: ModelSEED rxn16701
MetaNetX MNXR173855
